pyruvoyl-[AntC non-ribosomal peptide synthase] (cpd48901) in ModelSEED biochemistry

formula C17H28N3O10PR2S, charge 0; SMILES *[NH2+][C@@H](COP(=O)([O-])OCC(C)(C)[C@@H](O)C(=O)NCCC(=O)NCCSC(=O)C(C)=O)C(*)=O

MetaCyc Pyruvoyl-AntC

Formed in:
- ATP + Pyruvate + an [AntC non-ribosomal peptide synthase] <=> PPi + AMP + pyruvoyl-[AntC non-ribosomal peptide synthase] (rxn58352)
Consumed in:
- NADPH + H+ + antimycin intermediate 1-[AntC non-ribosomal peptide synthase] + pyruvoyl-[AntC non-ribosomal peptide synthase] <=> NADP + an [AntC non-ribosomal peptide synthase] + antimycin intermediate 2-[AntC non-ribosomal peptide synthase] (rxn57795)